a trans-delta2-cis-delta7-C26:2-[acp] (cpd28615) in ModelSEED biochemistry

formula C40H72N3O9PR2S, charge 0; SMILES *[NH2+][C@@H](COP(=O)([O-])OCC(C)(C)[C@@H](O)C(=O)NCCC(=O)NCCSC(=O)/C=C/CCC/C=C\CCCCCCCCCCCCCCCCCC)C(*)=O

Synonyms: a (2E,7Z)-hexacosa-2,7-dienoyl-[acp]; trans-D2-cis-D7-cerotoyl-ACPs

MetaCyc trans-D2-cis-D7-cerotoyl-ACPs

Formed in:
- a cis-delta7-3-hydroxyC26:1-[acp] <=> H2O + a trans-delta2-cis-delta7-C26:2-[acp] (rxn26653, EC 4.2.1.M1)
Consumed in:
- NADH + H+ + a trans-delta2-cis-delta7-C26:2-[acp] <=> NAD + a cis-delta7-C26:1-[acp] (rxn26640, EC 1.3.1.10)